Pathway: glycolysis
Organism: Pseudoalteromonas translucida (strain TAC 125)

Class: Carbohydrate degradation

Sub-pathway: D-glyceraldehyde 3-phosphate and glycerone phosphate from D-glucose
Step 2 of 4: Glucose-6-phosphate isomerase, gene pgi (PSHAa1139), UniProt Q3IKH4, EC 5.3.1.9
  alpha-D-glucose 6-phosphate = beta-D-fructose 6-phosphate [RHEA:11816]
  Location: Cytoplasm
  Function: Catalyzes the reversible isomerization of glucose-6-phosphate to fructose-6-phosphate.
  Evidence for the pathway: by sequence model

Sub-pathway: D-glyceraldehyde 3-phosphate from glycerone phosphate
Step 1 of 1: Triosephosphate isomerase, gene tpiA (PSHAa0873), UniProt Q3IE60, EC 5.3.1.1
  D-glyceraldehyde 3-phosphate = dihydroxyacetone phosphate [RHEA:18585]
  Location: Cytoplasm
  Function: Involved in the gluconeogenesis. Catalyzes stereospecifically the conversion of dihydroxyacetone phosphate (DHAP) to D-glyceraldehyde-3-phosphate (G3P).
  Evidence for the pathway: by sequence model

Sub-pathway: pyruvate from D-glyceraldehyde 3-phosphate
Step 2 of 5: Phosphoglycerate kinase, gene pgk (PSHAa0595), UniProt Q3ILL7, EC 2.7.2.3
  (2R)-3-phosphoglycerate + ATP = (2R)-3-phospho-glyceroyl phosphate + ADP [RHEA:14801]
  Location: Cytoplasm
  Evidence for the pathway: by sequence model
Step 3 of 5: 2,3-bisphosphoglycerate-independent phosphoglycerate mutase, gene gpmI (PSHAa0366), UniProt Q3IIE4, EC 5.4.2.12
  (2R)-2-phosphoglycerate = (2R)-3-phosphoglycerate [RHEA:15901]
  Cofactors: Mn(2+)
  Function: Catalyzes the interconversion of 2-phosphoglycerate and 3-phosphoglycerate.
  Evidence for the pathway: by sequence model
Step 4 of 5: Enolase, gene eno (PSHAa0742), UniProt Q3IDM2, EC 4.2.1.11
  (2R)-2-phosphoglycerate = phosphoenolpyruvate + H2O [RHEA:10164]
  Cofactors: Mg(2+)
  Location: Cytoplasm. Secreted. Cell surface
  Evidence for the pathway: by sequence model
